# Transferred to 1.14.14.132
EC 1.14.13.214
Class: Oxidoreductases > Acting on paired donors, with incorporation or reduction of molecular oxygen > With NADH or NADPH as one donor, and incorporation of one atom of oxygen into the other donor

[Comment]
Transferred entry: (-)-4'-demethyl-deoxypodophyllotoxin 4-hydroxylase. Now EC 1.14.14.132, (-)-4'-demethyl-deoxypodophyllotoxin 4-hydroxylase

[History]
EC 1.14.13.214 created 2016, deleted 2018
